Curated chemical-gene interactions, Comparative Toxicogenomics Database (part 9 of 18)
Organism: Homo sapiens

- Morphine inhibits the reaction [the compound results in increased degradation of NFKBIA protein] (PMID 17542780)
- Simvastatin promotes the reaction [the compound results in increased phosphorylation of NFKBIA protein] (PMID 18463201)
- Sirolimus inhibits the reaction [the compound results in increased degradation of and results in decreased expression of NFKBIA protein] (PMID 15571967)
- TNF protein inhibits the reaction [the compound results in decreased expression of NFKBIA mRNA] (PMID 15899819)
- Wortmannin inhibits the reaction [the compound results in increased degradation of NFKBIA protein] (PMID 17935137)
- NKAIN1 mRNA affects the susceptibility to [Paclitaxel co-treated with Fluorouracil co-treated with the compound co-treated with Cyclophosphamide] (PMID 16896004)
- NME1 protein results in decreased susceptibility to the compound (PMID 24675091)
- NMT2 protein affects the susceptibility to the compound (PMID 16217747)
- Adenosine Triphosphate affects the reaction [the compound binds to NOLC1 protein] (PMID 17129415)
- NONO protein results in decreased susceptibility to the compound (PMID 24675091)
- [NORAD co-treated with the compound] affects the expression of and affects the localization of PARK protein (PMID 37406984)
- [NORAD co-treated with the compound] results in decreased expression of and results in decreased phosphorylation of TP53 protein (PMID 37406984)
- Simvastatin promotes the reaction [the compound results in increased expression of NOS2 protein] (PMID 18463201)
- Carvedilol inhibits the reaction [the compound results in decreased phosphorylation of NOS3 protein] (PMID 31066085)
- the compound inhibits the reaction [Nocodazole promotes the reaction [Hydroxyurea results in decreased expression of NOTCH1 protein]] (PMID 31597699)
- NPM1 protein results in decreased susceptibility to the compound (PMID 24736981)
- [arsenite results in increased expression of NQO1 protein] which results in decreased susceptibility to the compound (PMID 16494910)
- the compound inhibits the reaction [Chenodeoxycholic Acid results in increased activity of NR1H4 protein] (PMID 25257666)
- the compound inhibits the reaction [pregna-4,17-diene-3,16-dione results in decreased activity of NR1H4 protein] (PMID 25257666)
- the compound inhibits the reaction [Rifampin results in increased activity of NR1I2 protein] (PMID 29356861)
- NR4A1 mRNA results in decreased susceptibility to the compound (PMID 16322897)
- NREP mRNA affects the susceptibility to the compound (PMID 16044152)
- 3-(2,4-dichloro-5-methoxyphenyl)-2-sulfanyl-4(3H)-quinazolinone inhibits the reaction [the compound results in decreased expression of NRF1 protein] (PMID 29729358)
- Erythropoietin inhibits the reaction [the compound results in decreased expression of NRF1 protein] (PMID 28456571)
- MitoTEMPO inhibits the reaction [the compound results in decreased expression of NRF1 protein] (PMID 29729358)
- SIRT1 protein affects the reaction [the compound results in decreased expression of NRF1 protein] (PMID 28456571)
- SIRT1 protein affects the reaction [Erythropoietin inhibits the reaction [the compound results in decreased expression of NRF1 protein]] (PMID 28456571)
- NRG1 protein results in decreased susceptibility to the compound (PMID 29305325)
- NRP1 protein affects the susceptibility to the compound (PMID 16217747)
- NSG2 mRNA affects the susceptibility to the compound (PMID 16044152)
- NSMAF protein affects the susceptibility to the compound (PMID 16217747)
- [TP53 protein affects the susceptibility to the compound] which affects the expression of NTHL1 mRNA (PMID 36634904)
- VRK1 protein affects the reaction [the compound results in increased phosphorylation of NUCKS1 protein] (PMID 38367682)
- [VRK1 protein affects the susceptibility to the compound] which affects the phosphorylation of NUCKS1 protein (PMID 38367682)
- NUDT15 protein affects the susceptibility to the compound (PMID 16217747)
- NUDT4 protein affects the susceptibility to the compound (PMID 16217747)
- NUSAP1 protein affects the susceptibility to the compound (PMID 16217747)
- OAZ1 protein affects the susceptibility to the compound (PMID 16217747)
- [Estradiol results in increased expression of OGG1 mRNA] which results in increased susceptibility to the compound (PMID 28323900)
- OIP5 protein affects the susceptibility to the compound (PMID 16217747)
- OR10B1P protein affects the susceptibility to the compound (PMID 16217747)
- OR1I1 protein affects the susceptibility to the compound (PMID 16217747)
- ORC6 protein affects the susceptibility to the compound (PMID 16217747)
- OSBPL10 protein affects the susceptibility to the compound (PMID 16217747)
- OXTR protein results in decreased susceptibility to the compound (PMID 11313874)
- P2RY6 mRNA affects the susceptibility to the compound (PMID 16044152)
- PARK7 protein results in decreased susceptibility to the compound (PMID 24675091)
- 2-(1H-indazol-4-yl)-6-(4-methanesulfonylpiperazin-1-ylmethyl)-4-morpholin-4-ylthieno(3,2-d)pyrimidine promotes the reaction [the compound results in increased cleavage of PARP1 protein] (PMID 20826841)
- 4-amino-1,8-naphthalimide inhibits the reaction [the compound results in increased activity of PARP1 protein] (PMID 15456408)
- 7-monohydroxyethylrutoside inhibits the reaction [the compound results in increased cleavage of PARP1 protein] (PMID 17285121)
- [Bortezomib co-treated with the compound] results in increased cleavage of PARP1 protein (PMID 33775688)
- cobaltous chloride inhibits the reaction [the compound promotes the reaction [[PARP1 protein binds to TNFRSF10B promoter] which results in increased expression of TNFRSF10B mRNA]] (PMID 19714248)
- cobaltous chloride inhibits the reaction [the compound results in increased cleavage of PARP1 protein] (PMID 19714248)
- dimethyl sulfone affects the reaction [the compound results in increased cleavage of PARP1 protein] (PMID 32562081)
- dimethyl sulfone promotes the reaction [the compound results in increased expression of PARP1 mRNA] (PMID 32562081)
- dinaciclib promotes the reaction [the compound results in increased cleavage of PARP1 protein] (PMID 27378523)
- [dinaciclib results in increased susceptibility to the compound] which results in increased cleavage of PARP1 protein (PMID 27378523)
- the compound affects the reaction [dimethyl sulfone results in increased cleavage of PARP1 protein] (PMID 32562081)
- [the compound binds to TF protein] which results in increased activity of PARP1 protein (PMID 24998637)
- [the compound co-treated with dimethyl sulfone] results in increased expression of PARP1 mRNA (PMID 32562081)
- [the compound co-treated with methylselenic acid] results in increased degradation of PARP1 protein (PMID 17339365)
- [the compound co-treated with piperlongumine] results in increased cleavage of PARP1 protein (PMID 30611789)
- [the compound co-treated with Selenium] results in increased degradation of PARP1 protein (PMID 17339365)
- the compound inhibits the reaction [hydroquinone results in decreased expression of PARP1 protein] (PMID 26047893)
- the compound promotes the reaction [2-(1H-indazol-4-yl)-6-(4-methanesulfonylpiperazin-1-ylmethyl)-4-morpholin-4-ylthieno(3,2-d)pyrimidine results in increased cleavage of PARP1 protein] (PMID 20826841)
- the compound promotes the reaction [PARP1 protein binds to TNFRSF10B promoter] (PMID 19714248)
- [Estradiol results in increased expression of PARP1 mRNA] which results in increased susceptibility to the compound (PMID 28323900)
- geldanamycin inhibits the reaction [the compound results in increased cleavage of PARP1 protein] (PMID 16311509)
- LCS101 inhibits the reaction [the compound results in increased cleavage of PARP1 protein] (PMID 25333773)
- palbociclib inhibits the reaction [the compound results in increased cleavage of PARP1 protein] (PMID 22751436)
- [Pentoxifylline co-treated with the compound] results in increased cleavage of PARP1 protein (PMID 33775688)
- RB1 protein affects the reaction [palbociclib inhibits the reaction [the compound results in increased cleavage of PARP1 protein]] (PMID 22751436)
- RBL2 protein inhibits the reaction [the compound results in increased cleavage of PARP1 protein] (PMID 15585644)
- SB 203580 inhibits the reaction [the compound results in increased cleavage of PARP1 protein] (PMID 16843435)
- SB 216763 inhibits the reaction [[the compound co-treated with methylselenic acid] results in increased degradation of PARP1 protein] (PMID 17339365)
- TGFB1 protein promotes the reaction [the compound results in increased degradation of PARP1 protein] (PMID 17418594)
- THBS1 protein inhibits the reaction [the compound results in increased cleavage of PARP1 protein] (PMID 16962673)
- U 0126 promotes the reaction [the compound results in increased cleavage of PARP1 protein] (PMID 15557793)
- Wortmannin promotes the reaction [the compound results in increased cleavage of PARP1 protein] (PMID 17935137)
- [XAF1 protein results in increased susceptibility to the compound] which results in increased cleavage of PARP1 protein (PMID 28507149)
- zinc chloride inhibits the reaction [cobaltous chloride inhibits the reaction [the compound results in increased cleavage of PARP1 protein]] (PMID 19714248)
- PARP3 protein mutant form results in increased susceptibility to the compound (PMID 38830565)
- the compound promotes the reaction [RB1 protein binds to PCNA promoter] (PMID 16537896)
- the compound promotes the reaction [RBL2 protein binds to PCNA promoter] (PMID 16537896)
- PCNA mRNA results in increased susceptibility to the compound (PMID 16322897)
- [TP53 protein affects the susceptibility to the compound] which affects the expression of PCNA mRNA (PMID 36634904)
- [the compound co-treated with pluronic block copolymer p85] results in increased expression of PDCD5 mRNA (PMID 16579640)
- PDPK1 protein results in decreased susceptibility to the compound (PMID 16782806)
- the compound binds to and results in decreased activity of PGR protein (PMID 25752796)
- PGRMC1 protein affects the susceptibility to the compound (PMID 16217747)
- 3-(2,4-dichloro-5-methoxyphenyl)-2-sulfanyl-4(3H)-quinazolinone inhibits the reaction [the compound results in increased expression of PINK1 protein] (PMID 29729358)
- MitoTEMPO inhibits the reaction [the compound results in increased expression of PINK1 protein] (PMID 29729358)
- PIR protein affects the susceptibility to the compound (PMID 16217747)
- PITPNC1 protein affects the susceptibility to the compound (PMID 16217747)
- PKIA protein affects the susceptibility to the compound (PMID 16217747)
- 4-(4-fluorophenyl)-2-(4-hydroxyphenyl)-5-(4-pyridyl)imidazole inhibits the reaction [the compound results in increased expression of PLAU mRNA] (PMID 15557793)
- 4-(4-fluorophenyl)-2-(4-hydroxyphenyl)-5-(4-pyridyl)imidazole inhibits the reaction [the compound results in increased expression of PLAU protein] (PMID 15557793)
- the compound results in increased expression of and results in increased secretion of PLAU protein (PMID 12908082)
- PLAU promoter modified form results in decreased susceptibility to the compound (PMID 16356834)
- PLAU protein affects the susceptibility to the compound (PMID 16217747)
- U 0126 inhibits the reaction [the compound results in increased expression of PLAU mRNA] (PMID 15557793)
- U 0126 inhibits the reaction [the compound results in increased expression of PLAU protein] (PMID 15557793)
- the compound affects the reaction [[Hydroxyurea co-treated with Nocodazole] affects the expression of and affects the phosphorylation of PLK1 protein] (PMID 31597699)
- [the compound co-treated with Cyclophosphamide] affects the expression of PLOD1 mRNA (PMID 16322899)
- [the compound co-treated with Cyclophosphamide] affects the expression of PLOD3 mRNA (PMID 16322899)
- [2-(4-morpholinyl)-8-phenyl-4H-1-benzopyran-4-one co-treated with the compound] results in increased expression of PMAIP1 protein (PMID 20856197)
- [[the compound co-treated with 2,5,7,8-tetramethyl-2R-(4R,8R,12-trimethyltridecyl)chroman-6-yloxy acetic acid] results in increased expression of TP73 protein] which results in increased expression of PMAIP1 mRNA (PMID 21214929)
- [[the compound co-treated with 2,5,7,8-tetramethyl-2R-(4R,8R,12-trimethyltridecyl)chroman-6-yloxy acetic acid] results in increased expression of TP73 protein] which results in increased expression of PMAIP1 protein (PMID 21214929)
- [PI103 co-treated with the compound] results in increased expression of PMAIP1 protein (PMID 20856197)
- PMAIP1 protein results in increased susceptibility to the compound (PMID 20856197)
- PMAIP1 protein results in increased susceptibility to [the compound co-treated with PI103] (PMID 20856197)
- [YAP1 protein promotes the reaction [[the compound co-treated with 2,5,7,8-tetramethyl-2R-(4R,8R,12-trimethyltridecyl)chroman-6-yloxy acetic acid] results in increased expression of TP73 protein]] which results in increased expression of PMAIP1 protein (PMID 21214929)
- [TP53 protein affects the susceptibility to the compound] which affects the expression of PMS1 mRNA (PMID 36634904)
- [TP53 protein affects the susceptibility to the compound] which affects the expression of PNKP mRNA (PMID 36634904)
- POLH protein affects the susceptibility to the compound (PMID 36634904)
- [TP53 protein affects the susceptibility to the compound] which affects the expression of POLH mRNA (PMID 36634904)
- POLR1H protein results in decreased susceptibility to the compound (PMID 14726695, 16609701)
- POLR1H protein results in increased secretion of the compound (PMID 14726695)
- Verapamil inhibits the reaction [POLR1H protein results in decreased susceptibility to the compound] (PMID 14726695)
- Verapamil inhibits the reaction [POLR1H protein results in increased secretion of the compound] (PMID 14726695)
- POR mRNA results in decreased susceptibility to the compound (PMID 16322897)
- POR protein affects the metabolism of and results in increased activity of the compound (PMID 15942634)
- POSTN mRNA results in decreased susceptibility to the compound (PMID 25199881)
- [15-deoxyprostaglandin J2 results in increased activity of PPARG protein] which results in increased susceptibility to the compound (PMID 23964924)
- [nimesulide co-treated with the compound] results in increased expression of PPARG (PMID 14567645)
- 3-(2,4-dichloro-5-methoxyphenyl)-2-sulfanyl-4(3H)-quinazolinone inhibits the reaction [the compound results in decreased expression of PPARGC1A protein] (PMID 29729358)
- the compound results in decreased expression of and results in increased acetylation of PPARGC1A protein (PMID 28456571)
- Erythropoietin inhibits the reaction [the compound results in decreased expression of and results in increased acetylation of PPARGC1A protein] (PMID 28456571)
- MitoTEMPO inhibits the reaction [the compound results in decreased expression of PPARGC1A protein] (PMID 29729358)
- PPARGC1A affects the reaction [the compound results in decreased expression of SOD2 protein] (PMID 26781513)
- PPARGC1A affects the reaction [the compound results in decreased expression of TFAM mRNA] (PMID 26781513)
- PPARGC1A affects the reaction [the compound results in decreased expression of UCP2 protein] (PMID 26781513)
- PPARGC1A affects the reaction [the compound results in increased expression of SOD2 protein] (PMID 26781513)
- PPARGC1A affects the reaction [the compound results in increased expression of TFAM mRNA] (PMID 26781513)
- PPARGC1A affects the reaction [the compound results in increased expression of UCP2 protein] (PMID 26781513)
- PPARGC1A affects the susceptibility to the compound (PMID 26781513)
- SIRT1 protein affects the reaction [the compound results in decreased expression of PPARGC1A protein] (PMID 28456571)
- SIRT1 protein affects the reaction [Erythropoietin inhibits the reaction [the compound results in decreased expression of PPARGC1A protein]] (PMID 28456571)
- [TP53 protein affects the susceptibility to the compound] which affects the expression of PPM1D mRNA (PMID 36634904)
- [TP53 protein affects the susceptibility to the compound] which affects the expression of PPP1R15A mRNA (PMID 36634904)
- PPP1R1B protein results in decreased export of the compound (PMID 17470401)
- PPP1R1B protein results in increased susceptibility to the compound (PMID 17470401)
- PRC1 protein affects the susceptibility to the compound (PMID 16217747)
- PRDX2 protein results in decreased susceptibility to the compound (PMID 23911960)
- TDRG1 affects the reaction [the compound results in increased expression of PRKAR2B mRNA] (PMID 35524977)
- [[Adenosine Triphosphate co-treated with PRKCA protein] results in increased phosphorylation of RALBP1 protein] which results in increased transport of the compound (PMID 16087181)
- PRKCA protein affects the reaction [RALBP1 protein affects the transport of and affects the susceptibility to the compound] (PMID 16579994)
- the compound results in increased cleavage of and results in increased activity of PRKCD protein (PMID 19662097)
- PRKCD protein results in increased susceptibility to the compound (PMID 15917298)
- PRKCI protein affects the susceptibility to the compound (PMID 16217747)
- the compound promotes the reaction [PRKDC protein results in increased phosphorylation of PRKDC protein] (PMID 21567185)
- IC486241 inhibits the reaction [the compound promotes the reaction [PRKDC protein results in increased phosphorylation of PRKDC protein]] (PMID 21567185)
- 3-(2,4-dichloro-5-methoxyphenyl)-2-sulfanyl-4(3H)-quinazolinone inhibits the reaction [the compound results in increased expression of PRKN protein] (PMID 29729358)
- MitoTEMPO inhibits the reaction [the compound results in increased expression of PRKN protein] (PMID 29729358)
- [VRK1 protein affects the susceptibility to the compound] which affects the phosphorylation of PRKRA protein (PMID 38367682)
- PRNP protein results in decreased susceptibility to the compound (PMID 15386405)
- the compound results in increased metabolism of and results in increased secretion of PROCR protein (PMID 17172434)
- Glutathione inhibits the reaction [the compound results in decreased expression of PROCR protein] (PMID 17172434)
- PRUNE1 protein affects the susceptibility to the compound (PMID 16217747)
- PSG4 protein affects the susceptibility to the compound (PMID 16217747)
- PSG6 protein affects the susceptibility to the compound (PMID 16217747)
- PSMD10 results in decreased susceptibility to the compound (PMID 21287809)
- PSPC1 protein results in decreased susceptibility to the compound (PMID 24675091)
- PTCD3 protein affects the susceptibility to the compound (PMID 16217747)
- [the compound co-treated with Resveratrol] results in increased expression of PTEN mRNA (PMID 26969377)
- [the compound co-treated with trichostatin A] results in increased expression of PTEN mRNA (PMID 17330857)
- PTEN protein affects the susceptibility to [the compound co-treated with trichostatin A] (PMID 17330857)
- PTEN protein results in increased susceptibility to the compound (PMID 16438844, 17359293, 17935137)
- PTEN results in increased susceptibility to the compound (PMID 15548710)
- Wortmannin inhibits the reaction [PTEN protein results in increased susceptibility to the compound] (PMID 17935137)
- [the compound co-treated with Resveratrol] results in decreased expression of PTGS2 mRNA (PMID 26969377)
- [the compound co-treated with Resveratrol] results in decreased expression of PTGS2 protein (PMID 26969377)
- PTGS2 protein results in decreased susceptibility to the compound (PMID 18498876)
- Quercetin inhibits the reaction [the compound results in increased expression of PTGS2 mRNA] (PMID 25687049)
- PTPRH mRNA affects the susceptibility to the compound (PMID 16044152)
- PTX3 protein affects the susceptibility to the compound (PMID 16217747)
- QKI protein affects the susceptibility to the compound (PMID 16217747)
- RAB11FIP1 protein affects the susceptibility to the compound (PMID 16217747)
- RAB3B protein affects the susceptibility to the compound (PMID 16217747)
- RAB6C protein results in increased susceptibility to the compound (PMID 18992151)
- RACGAP1 protein affects the susceptibility to the compound (PMID 16217747)
- TP53 protein affects the reaction [the compound results in decreased expression of RAD1 mRNA] (PMID 36634904)
- [TP53 protein affects the susceptibility to the compound] which affects the expression of RAD1 mRNA (PMID 36634904)
- [TP53 protein affects the susceptibility to the compound] which affects the expression of RAD17 mRNA (PMID 36634904)
- [TP53 protein affects the susceptibility to the compound] which affects the expression of RAD18 mRNA (PMID 36634904)
- [TP53 protein affects the susceptibility to the compound] which affects the expression of RAD21 mRNA (PMID 36634904)
- ginsenoside Rg1 promotes the reaction [the compound results in increased expression of RAD51 mRNA] (PMID 34783124)
- TP53 protein affects the reaction [the compound results in decreased expression of RAD51 mRNA] (PMID 36634904)
- [TP53 protein affects the susceptibility to the compound] which affects the expression of RAD51 mRNA (PMID 36634904)
- RALBP1 protein affects the export of the compound (PMID 15386349)
- RALBP1 protein affects the transport of and affects the susceptibility to the compound (PMID 16579994)
- RALBP1 protein affects the transport of the compound (PMID 17273774)
- RALBP1 protein modified form affects the susceptibility to the compound (PMID 16087181)
- RALBP1 protein results in decreased susceptibility to the compound (PMID 15950949)
- RAMP1 mRNA affects the susceptibility to [Paclitaxel co-treated with Fluorouracil co-treated with the compound co-treated with Cyclophosphamide] (PMID 16896004)
- RANBP1 protein affects the susceptibility to the compound (PMID 16217747)
- [Estradiol results in increased expression of RARB mRNA] which results in increased susceptibility to the compound (PMID 28323900)
- Acetylcysteine inhibits the reaction [the compound results in decreased phosphorylation of RB1 protein] (PMID 22927544)
- Glutathione inhibits the reaction [the compound results in decreased phosphorylation of RB1 protein] (PMID 22927544)
- RB1 protein affects the reaction [palbociclib inhibits the reaction [the compound results in increased expression of TOP2A protein]] (PMID 22751436)
- RBBP4 protein results in decreased susceptibility to the compound (PMID 24675091)
- [VRK1 protein affects the susceptibility to the compound] which affects the phosphorylation of RBBP6 protein (PMID 38367682)
- RBBP8 protein affects the susceptibility to the compound (PMID 16217747)
- RBL2 protein results in decreased susceptibility to the compound (PMID 15585644)
- RBM17 protein results in decreased susceptibility to the compound (PMID 16061639)
- RCHY1 protein results in decreased susceptibility to the compound (PMID 28191284)
- REL protein affects the susceptibility to the compound (PMID 17890907)
- 1'-acetoxychavicol acetate inhibits the reaction [the compound results in increased activity of RELA protein] (PMID 15905586)
- [2-(1-hydroxy-4-oxocyclohexa-2,5-dienyl)pyran-4-one results in increased susceptibility to the compound] which results in decreased expression of RELA protein (PMID 28987325)
- [Bortezomib co-treated with the compound] results in decreased phosphorylation of RELA protein (PMID 33775688)
- Celecoxib inhibits the reaction [the compound affects the localization of RELA protein] (PMID 17097285)
- Curcumin inhibits the reaction [the compound results in increased expression of RELA] (PMID 15911101)
- the compound affects the expression of and affects the phosphorylation of RELA protein (PMID 33775688)
- [the compound co-treated with Resveratrol] results in decreased expression of RELA protein (PMID 26969377)
- the compound inhibits the reaction [TNF protein results in increased acetylation of RELA protein] (PMID 15899819)
- [Gemcitabine co-treated with the compound co-treated with Paclitaxel] affects the localization of RELA protein (PMID 17039268)
- [Gemcitabine co-treated with the compound co-treated with Paclitaxel] results in increased expression of RELA protein (PMID 17039268)
- Morphine inhibits the reaction [the compound affects the localization of RELA protein] (PMID 17542780)
- [Pentoxifylline co-treated with the compound] results in decreased phosphorylation of RELA protein (PMID 33775688)
- RELA protein affects the susceptibility to the compound (PMID 17890907)
- RELA protein results in increased susceptibility to the compound (PMID 15823547)
- Simvastatin promotes the reaction [the compound results in increased localization of and results in increased activity of RELA protein] (PMID 18463201)
- Simvastatin promotes the reaction [the compound results in increased localization of RELA protein] (PMID 18463201)
- Sirolimus inhibits the reaction [the compound results in increased activity of RELA protein] (PMID 15571967)
- valspodar inhibits the reaction [the compound affects the localization of RELA protein] (PMID 17097285)
- [TP53 protein affects the susceptibility to the compound] which affects the expression of REV1 mRNA (PMID 36634904)
- REV3L protein affects the susceptibility to the compound (PMID 16217747)
- RFC1 protein results in decreased susceptibility to the compound (PMID 24675091)
- RFC3 protein affects the susceptibility to the compound (PMID 16217747)
- RFC5 protein affects the susceptibility to the compound (PMID 16217747)
- RFTN1 protein affects the susceptibility to the compound (PMID 16217747)
- RHOA protein results in decreased susceptibility to the compound (PMID 15448013)
- [VRK1 protein affects the susceptibility to the compound] which affects the phosphorylation of RIF1 protein (PMID 38367682)
- RIPK2 protein affects the susceptibility to the compound (PMID 16217747)
- [TP53 protein affects the susceptibility to the compound] which affects the expression of RNF168 mRNA (PMID 36634904)
- VRK1 protein affects the reaction [the compound results in increased phosphorylation of RNF169 protein] (PMID 38367682)
- RNF19B protein affects the susceptibility to the compound (PMID 16217747)
- [TP53 protein affects the susceptibility to the compound] which affects the expression of RNF8 mRNA (PMID 36634904)
- RPA3 protein affects the susceptibility to the compound (PMID 16217747)
- RPL6 protein results in decreased susceptibility to the compound (PMID 15846068)
- RPS26L protein affects the susceptibility to the compound (PMID 16217747)
- RRM2 mRNA affects the susceptibility to [Paclitaxel co-treated with Fluorouracil co-treated with the compound co-treated with Cyclophosphamide] (PMID 16896004)
- the compound promotes the reaction [TP53 protein binds to RRM2B promoter] (PMID 26025680)
- RUNX1 gene mutant form results in increased susceptibility to the compound (PMID 15217836)
- RUNX3 protein results in decreased export of the compound (PMID 15756676)
- RUNX3 protein results in increased susceptibility to the compound (PMID 15756676)
- SARNP protein results in decreased susceptibility to the compound (PMID 24675091)
- SAT1 mRNA results in decreased susceptibility to the compound (PMID 16322897)
- SCUBE2 mRNA affects the susceptibility to [Paclitaxel co-treated with Fluorouracil co-treated with the compound co-treated with Cyclophosphamide] (PMID 16896004)
- SEPTIN6 protein affects the susceptibility to the compound (PMID 16217747)
- SERPINB2 protein affects the susceptibility to the compound (PMID 16217747)
- SERPINE1 protein affects the susceptibility to the compound (PMID 16217747)
- SETD7 mutant form results in increased susceptibility to the compound (PMID 26317544)
- SETD7 protein affects the susceptibility to the compound (PMID 25124555)
- SETD7 protein inhibits the reaction [the compound results in increased expression of TP73 mRNA] (PMID 25124555)
- SETD7 protein inhibits the reaction [the compound results in increased expression of TP73 protein] (PMID 25124555)
- SETD7 protein promotes the reaction [the compound results in increased stability of TP53 protein] (PMID 25124555)
- VRK1 protein affects the reaction [the compound results in increased phosphorylation of SETX protein] (PMID 38367682)
- SFN protein affects the susceptibility to the compound (PMID 26894857)
- TP53 protein mutant form affects the reaction [the compound results in decreased expression of SFN mRNA] (PMID 24816189)
- TP53 protein mutant form affects the reaction [the compound results in increased expression of SFN protein] (PMID 24816189)
- SFXN1 protein affects the susceptibility to the compound (PMID 16217747)
- [2-(1H-indazol-4-yl)-6-(4-methanesulfonylpiperazin-1-ylmethyl)-4-morpholin-4-ylthieno(3,2-d)pyrimidine co-treated with the compound] results in decreased phosphorylation of SGK3 protein (PMID 20826841)
- the compound results in decreased expression of and results in decreased activity of SIRT1 protein (PMID 28456571)
- Erythropoietin inhibits the reaction [the compound results in decreased expression of and results in decreased activity of SIRT1 protein] (PMID 28456571)
- SIRT1 protein affects the reaction [the compound results in decreased expression of TFAM protein] (PMID 28456571)
- SIRT1 protein affects the reaction [the compound results in decreased expression of VDAC1 protein] (PMID 28456571)
- SIRT1 protein affects the reaction [Erythropoietin inhibits the reaction [the compound results in decreased expression of TFAM protein]] (PMID 28456571)
- SIRT1 protein affects the reaction [Erythropoietin inhibits the reaction [the compound results in decreased expression of VDAC1 protein]] (PMID 28456571)
- SIRT1 protein affects the susceptibility to the compound (PMID 19839049)
- SIRT1 protein results in decreased susceptibility to the compound (PMID 28456571)
- SKIC8 protein affects the susceptibility to the compound (PMID 16217747)
- SKP2 protein affects the susceptibility to the compound (PMID 16217747)
- SLC13A5 protein results in decreased susceptibility to the compound (PMID 32634519)

Compound: Doxorubicin (MeSH D004317)
